Organism: Shewanella halifaxensis (strain HAW-EB4)

Sub-pathway: D-glyceraldehyde 3-phosphate and acetaldehyde from 2-deoxy-alpha-D-ribose 1-phosphate
Step 1 of 2: Phosphopentomutase, gene deoB (Shal_3134), UniProt B0TQ89, EC 5.4.2.7
  2-deoxy-alpha-D-ribose 1-phosphate = 2-deoxy-D-ribose 5-phosphate [RHEA:27658]
  alpha-D-ribose 1-phosphate = D-ribose 5-phosphate [RHEA:18793]
  Cofactors: Mn(2+)
  Location: Cytoplasm
  Evidence for the pathway: by sequence model
Step 2 of 2: Deoxyribose-phosphate aldolase, gene deoC (Shal_3136), UniProt B0TQ91, EC 4.1.2.4
  2-deoxy-D-ribose 5-phosphate = D-glyceraldehyde 3-phosphate + acetaldehyde [RHEA:12821]
  Location: Cytoplasm
  Evidence for the pathway: by sequence model

Pathway: 2-deoxy-D-ribose 1-phosphate degradation (carbohydrate degradation) in Shewanella halifaxensis (strain HAW-EB4).
